Pathway figure: Cyclin D1–CDK4/6–RB and PI3K/AKT/mTOR pathways in BC
Paper: Strategies for Increasing the Effectiveness of Aromatase Inhibitors in Locally Advanced Breast Cancer: An Evidence-Based Review on Current Options. Giulia Grizzi, et al. Cancer Manag Res. 2020;12:675-686. PMC6996551, F1
Candidate Homo sapiens genes, from OCR of the figure and alias matching: EGFR, TSC2, MTOR, CCND1, CDK4, CDK6

Caption: The role of cyclin D1–CDK4/6–RB and PI3K/AKT/mTOR pathways in BC. ER transcriptional activity and signaling through HER2/PI3K/AKT/mTOR increase cyclin D1 levels, activating CDK4/6 and promoting cellular progression to the S phase. Combined inhibition of CDK4/6 and nodes in the PI3K pathway can suppress mTORC1 activity as well as RB phosphorylation, inhibiting two promoters of S phase progression.Abbreviations: EGFR, epidermal growth factor receptor; ER, estrogen receptor; HER, human epidermal growth factor receptor; mTOR, mammalian target of rapamycin; PI3K, phosphoinositide-3-kinase; RB, retinoblastoma protein; TSC2, tuberous sclerosis complex 2.
